CMP-3-deoxy-D-manno-octulosonate biosynthesis in Escherichia coli

Class: Nucleotide-sugar biosynthesis

Sub-pathway: CMP-3-deoxy-D-manno-octulosonate from 3-deoxy-D-manno-octulosonate and CTP
Step 1 of 1: 3-deoxy-manno-octulosonate cytidylyltransferase, gene kpsU, UniProt P42215, EC 2.7.7.38
  3-deoxy-alpha-D-manno-oct-2-ulosonate + CTP = CMP-3-deoxy-beta-D-manno-octulosonate + diphosphate [RHEA:23448]
  Location: Cytoplasm
  Evidence for the pathway: by sequence model
Step 1 of 1: 3-deoxy-manno-octulosonate cytidylyltransferase, gene kpsU, UniProt P42216, EC 2.7.7.38
  3-deoxy-alpha-D-manno-oct-2-ulosonate + CTP = CMP-3-deoxy-beta-D-manno-octulosonate + diphosphate [RHEA:23448]
  Location: Cytoplasm
  Function: Activates KDO (a required 8-carbon sugar) for incorporation into bacterial lipopolysaccharide in Gram-negative bacteria.
  Evidence for the pathway: by sequence model
